Glycolysis in Corynebacterium efficiens (strain DSM 44549 / YS-314 / AJ 12310 / JCM 11189 / NBRC 100395)

Class: Carbohydrate degradation

Sub-pathway: D-glyceraldehyde 3-phosphate and glycerone phosphate from D-glucose
Step 2 of 4: Glucose-6-phosphate isomerase, gene pgi (CE0927), UniProt Q8FR39, EC 5.3.1.9
  alpha-D-glucose 6-phosphate = beta-D-fructose 6-phosphate [RHEA:11816]
  Location: Cytoplasm
  Function: Catalyzes the reversible isomerization of glucose-6-phosphate to fructose-6-phosphate.
  Evidence for the pathway: by sequence model
Step 3 of 4: ATP-dependent 6-phosphofructokinase, gene pfkA (CE1348), UniProt Q8RQN5, EC 2.7.1.11
  beta-D-fructose 6-phosphate + ATP = beta-D-fructose 1,6-bisphosphate + ADP + H(+) [RHEA:16109]
  Cofactors: Mg(2+)
  Location: Cytoplasm
  Evidence for the pathway: by sequence model

Sub-pathway: D-glyceraldehyde 3-phosphate from glycerone phosphate
Step 1 of 1: Triosephosphate isomerase, gene tpiA (CE1704), UniProt Q8FT67, EC 5.3.1.1
  D-glyceraldehyde 3-phosphate = dihydroxyacetone phosphate [RHEA:18585]
  Location: Cytoplasm
  Function: Involved in the gluconeogenesis. Catalyzes stereospecifically the conversion of dihydroxyacetone phosphate (DHAP) to D-glyceraldehyde-3-phosphate (G3P).
  Evidence for the pathway: by sequence model

Sub-pathway: pyruvate from D-glyceraldehyde 3-phosphate
Step 2 of 5: Phosphoglycerate kinase, gene pgk (CE1705), UniProt Q8FT66, EC 2.7.2.3
  (2R)-3-phosphoglycerate + ATP = (2R)-3-phospho-glyceroyl phosphate + ADP [RHEA:14801]
  Location: Cytoplasm
  Evidence for the pathway: by sequence model
Step 3 of 5: 2,3-bisphosphoglycerate-dependent phosphoglycerate mutase, gene gpmA (CE0423), UniProt Q8FSH0, EC 5.4.2.11
  (2R)-2-phosphoglycerate = (2R)-3-phosphoglycerate [RHEA:15901]
  Function: Catalyzes the interconversion of 2-phosphoglycerate and 3-phosphoglycerate.
  Evidence for the pathway: by sequence model
Step 4 of 5: Enolase, gene eno (CE1042), UniProt Q8FQS7, EC 4.2.1.11
  (2R)-2-phosphoglycerate = phosphoenolpyruvate + H2O [RHEA:10164]
  Cofactors: Mg(2+)
  Location: Cytoplasm. Secreted. Cell surface
  Function: Catalyzes the reversible conversion of 2-phosphoglycerate (2-PG) into phosphoenolpyruvate (PEP). It is essential for the degradation of carbohydrates via glycolysis.
  Evidence for the pathway: by sequence model
Step 5 of 5: Pyruvate kinase, gene pyk (CE1989), UniProt Q8FP04, EC 2.7.1.40
  pyruvate + ATP = phosphoenolpyruvate + ADP + H(+) [RHEA:18157]
  Cofactors: Mg(2+), K(+)
